Organism: Saccharomyces cerevisiae S288C
EC: 4.3.1.19
Location: Mitochondrion
General function: Involved in catalytic activity
Specific function: L-threonine = 2-oxobutanoate + NH(3)

## Pathways
Glycine, serine and threonine metabolism (ec00260); Valine, leucine and isoleucine biosynthesis (ec00290)

## Reactions
L-Threonine => Ammonium + 2-Ketobutyric acid

## Metabolites
2-Ketobutyric acid; Ammonia; L-Threonine; Ammonium

## Gene Ontology
Function: binding; cofactor binding; pyridoxal phosphate binding; carbon-nitrogen lyase activity; ammonia-lyase activity; L-threonine ammonia-lyase activity; catalytic activity; lyase activity
Process: cellular amino acid and derivative metabolic process; cellular amino acid metabolic process; branched chain family amino acid metabolic process; isoleucine metabolic process; isoleucine biosynthetic process; metabolic process; cellular metabolic process

## References
PMID 9169868, PMID 782558, PMID 3289762, PMID 14562095, PMID 14562106, PMID 14576278, PMID 16823961

Protein: Threonine dehydratase, mitochondrial (ILV1, YER086W, UniProt P00927); also called Threonine deaminase